Reaction: 1-9-Hexadecenoyl-2-Hexadecanoyl-sn-glycerol-3-phosphate + ethanolamine = Phosphatidylethanolamine(16:1(9Z)/16:0) + H2O
Not balanced or not checked.
Compounds:
- 1-9-Hexadecenoyl-2-Hexadecanoyl-sn-glycerol-3-phosphate (MNXM1093534; biggM:pa1619Z160)
- ethanolamine (MNXM218; chebi:57603), C2H8NO, charge 1, SMILES [NH3+]CCO
- Phosphatidylethanolamine(16:1(9Z)/16:0) (MNXM1093856; biggM:pe1619Z160)
- H2O (WATER; mnx:WATER), H2O, charge 0, SMILES [H]O[H]

The same reaction in each source database:
- BiGG: Ethanolamine + H+ + 1-9-Hexadecenoyl-2-Hexadecanoyl-sn-glycerol-3-phosphate = H2O H2O + Phosphatidylethanolamine(16:1(9Z)/16:0)

Names: Phospholipase D (16:1(9Z)/16:0) (phosphatidylethanolamine)

Source identifiers: BiGG PLDPE_HDE_PALM_c
MetaNetX MNXR162211
